Relations of Homo sapiens SIRPA in PhosphoSitePlus, through Pathway Commons

SIRPA has its phosphorylation controlled by IGF1R [PMID 10842184, 17016520, 17389395, 18180459, 18233962, 19534553 and 8 more]; MATK [PMID 10842184, 18180459, 18233962, 20007894, 20190765, 20736484 and 6 more].